B4GALT3 (Homo sapiens): relations recorded in KEGG
The pairs below are inferred automatically from reactions and complexes. Any citations are for those, not for the pair itself.

B4GALT3 catalyses a step that follows the step catalysed by B4GALT5; ENTPD3; EXTL3; GBGT1; GCNT3; GCNT4; GYS2; PNPT1.
B4GALT3 catalyses a step that precedes the step catalysed by AK3; B4GALT5; ENTPD3; ENTPD5; EXTL3; GBGT1; GCNT3; GCNT4; PNPT1.